yjcS to yjdA operon
Bacillus subtilis 168, SubtiWiki

Genes in order:
1. yjcS (BSU_11970): unknown
2. yjdA (BSU_11980): unknown
